3-hydroxypropionyl-CoA hydro-lyase
KEGG reaction R03045

Equation:
3-Hydroxypropionyl-CoA <=> Propenoyl-CoA + H2O

Compounds:
- H2O (C00001, H2O)
- Propenoyl-CoA (C00894, C24H38N7O17P3S)
- 3-Hydroxypropionyl-CoA (C05668, C24H40N7O18P3S)

Substrate-product pairs:
- Propenoyl-CoA / 3-Hydroxypropionyl-CoA (RC00834)

Pathways:
- beta-Alanine metabolism (map00410)
- Propanoate metabolism (map00640)
- Other carbon fixation pathways (map00720)
- Metabolic pathways (map01100)
- Microbial metabolism in diverse environments (map01120)
- Carbon metabolism (map01200)

Modules:
- Malonate semialdehyde pathway, propanoyl-CoA => acetyl-CoA (M00013)
- Hydroxypropionate-hydroxybutylate cycle (M00375)
- 3-Hydroxypropionate bi-cycle (M00376)

Enzymes:
- 3-hydroxypropionyl-CoA dehydratase (EC 4.2.1.116)
- enoyl-CoA hydratase (EC 4.2.1.17)
- (EC 4.2.1.-)

Orthologs:
- enoyl-CoA hydratase (paaF, echA, K01692): Arabidopsis ECHIA; E. coli paaF
- 3-hydroxyacyl-CoA dehydrogenase / enoyl-CoA hydratase / 3-hydroxybutyryl-CoA epimerase (fadJ, K01782): E. coli fadJ
- 3-hydroxyacyl-CoA dehydrogenase / enoyl-CoA hydratase / 3-hydroxybutyryl-CoA epimerase / enoyl-CoA isomerase (fadB, K01825): E. coli fadB
- enoyl-CoA hydratase (ECHS1, K07511): human ECHS1
- enoyl-CoA hydratase / 3-hydroxyacyl-CoA dehydrogenase / 3,2-trans-enoyl-CoA isomerase (EHHADH, K07514): human EHHADH
- enoyl-CoA hydratase / long-chain 3-hydroxyacyl-CoA dehydrogenase (HADHA, K07515): human HADHA
- acrylyl-CoA reductase (NADPH) / 3-hydroxypropionyl-CoA dehydratase / 3-hydroxypropionyl-CoA synthetase (K14469)
- multifunctional beta-oxidation protein (FOX2, K14729): budding yeast FOX2
- 3-hydroxypropionyl-coenzyme A dehydratase (K15019)

Cross-references:
- RHEA: 26521
